A lipid-related gene of Arabidopsis thaliana (LIPID MAPS Proteome Database).

EC Number: 6.3.2.-
Disruption Phenotype: Semiglossy stem. Elevated drought tolerance and reduced transpiration rate. Elevated amounts of 18-carbon- length cutin monomers and shift in the cuticular wax profile toward the very-long-chain free fatty acids tetracosanoic acid (C24) and hexacosanoic acid (C26). {ECO:0000269 PubMed:22635115}.
Function: Probable E3 ubiquitin ligase acting as a positive post- transcriptional regulator of 3-hydroxy-3-methylglutaryl-coenzyme A reductase activity. Might be involved in the quality control that degrades misfolded proteins (By similarity). {ECO:0000250}.
Pathway: Protein modification; protein ubiquitination.
Similarity: Contains 1 RING-CH-type zinc finger. {ECO:0000255 PROSITE-ProRule:PRU00623}.
Subcellular Location: Membrane {ECO:0000305}; Multi-pass membrane protein {ECO:0000305}.
Tissue Specificity: Expressed in cotyledons, leaves, roots, stems, inflorescences and siliques. Expression higher at the top than at the base of the stem. {ECO:0000269 PubMed:22635115}.
KEGG pathways: Protein processing in endoplasmic reticulum
GO function: ligase activity (IEA); ubiquitin-protein transferase activity (TAS); zinc ion binding (IEA)
GO process: cutin biosynthetic process (IMP); isoprenoid biosynthetic process (IMP); positive regulation of hydroxymethylglutaryl-CoA reductase (NADPH) activity (IMP); response to water deprivation (IGI); suberin biosynthetic process (IMP); wax biosynthetic process (IMP)
GO component: integral component of membrane (IEA)
Domains: Zinc finger, RING-CH-type; Zinc finger, RING/FYVE/PHD-type

Name of this entry: AT4G34100, probable E3 ubiquitin ligase SUD1 (Arabidopsis thaliana).